Reaction: 5-diphospho-1D-myo-inositol 1,2,3,4,6-pentakisphosphate (MNXM1102135) + ADP (MNXM40333) = 1D-myo-inositol hexakisphosphate (MNXM1364235) + ATP (MNXM3)
Mass and charge balanced.

The same reaction in each source database:
- BiGG: ADP C10H12N5O10P2 + 5 Diphosphoinositol pentakisphosphate C6H6O27P7 = ATP C10H12N5O13P3 + Myo-Inositol hexakisphosphate
- KEGG: ATP + Phytic acid <=> ADP + 5-PP-InsP5
- MetaCyc: phytate + ATP => 1D-myoinositol 5-diphosphate 1,2,3,4,6-pentakisphosphate + ADP
- Rhea: 1D-myo-inositol hexakisphosphate + ATP = 5-diphospho-1D-myo-inositol 1,2,3,4,6-pentakisphosphate + ADP
- SABIO-RK: ATP + myo-Inositol hexakisphosphate = ADP + 5-PP-InsP5
- ModelSEED: ATP + H+ + Phytate = ADP + 5-PP-InsP5
- VMH: ATP + myo-inositol hexakisphosphate(12-) => ADP + 5-Diphosphoinositol pentakisphosphate

Names: Inositol hexakisphosphate kinase, nuclear; 5 diphosphoinositol 1 2 3 4 6 pentakisphosphate synthase; ATP:1D-myo-inositol-hexakisphosphate 5-phosphotransferase; 5-diphosphoinositol-1,2,3,4,6-pentakisphosphate synthase; ATP:1D-myo-inositol-hexakisphosphate phosphotransferase; R09087; inositol-hexakisphosphate kinase; 2.7.1.152-RXN.n; inositol-hexakisphosphate 5-kinase
EC numbers: 2.7.4.21 (inositol-hexakisphosphate 5-kinase)
Source identifiers: BiGG MINOHPKn, BiGG PMI12346PS, KEGG R09087, MetaCyc 2.7.1.152-RXN, Rhea 12793, SABIO-RK 14289, ModelSEED rxn13385, ModelSEED rxn17669, VMH HMR_7652
MetaNetX MNXR188413
